MNXR95554: Agmatinase

Reaction: urea + putrescine = agmatine + H2O
Mass and charge balanced.
Compounds:
- urea (MNXM117; chebi:16199), CH4N2O, charge 0, SMILES [H]N([H])C(=O)N([H])[H]
- putrescine (MNXM118; chebi:326268), C4H14N2, charge 2, SMILES [NH3+]CCCC[NH3+]
- agmatine (MNXM328; chebi:58145), C5H16N4, charge 2, SMILES NC(=[NH2+])NCCCC[NH3+]
- H2O (WATER; mnx:WATER), H2O, charge 0, SMILES [H]O[H]
EC numbers: 3.5.3.1 (arginase); 3.5.3.11 (agmatinase)

The same reaction in each source database:
- BiGG AGMT (Agmatinase): Putrescine + Urea CH4N2O = Agmatine + H2O H2O
- BiGG AGMTm (Agmatinase (m)): Putrescine + Urea CH4N2O = H2O H2O + Agmatine
- KEGG R01157 (agmatine amidinohydrolase): Agmatine + H2O <=> Putrescine + Urea
- MetaCyc AGMATIN-RXN: H2O + agmatine => urea + putrescine
- Rhea 13929: agmatine + H2O = urea + putrescine
- SABIO-RK 595: H2O + Agmatine = Urea + Putrescine
- ModelSEED rxn00858 (Agmatine amidinohydrolase; Agmatinase; R01157; SpeB; agmatine amidinohydrolase; agmatine ureohydrolase): H2O + Agmatine = Urea + Putrescine
- ModelSEED rxn30601 (AGMATIN-RXN; Agmatinase; Agmatine amidinohydrolase; SpeB; agmatine amidinohydrolase; agmatine ureohydrolase; reac_160): H2O + Agmatine = Urea + Putrescine
- ModelSEED rxn33451 (Agmatinase; Agmatine amidinohydrolase; SpeB; agmatine amidinohydrolase; agmatine ureohydrolase; rxn158_m): H2O + Agmatine = Urea + Putrescine
- ModelSEED rxn33452 (Agmatinase; Agmatine amidinohydrolase; SpeB; agmatine amidinohydrolase; agmatine ureohydrolase; rxn158_p): H2O + Agmatine = Urea + Putrescine
- VMH AGMT: Water + agmatinium(2+) => Urea + Putrescine
- VMH AGMTm: Water + agmatinium(2+) => Putrescine + Urea
